One subsystem of Zymomonas mobilis ZM4 (BioModels BIOMD0000001088), a genome-scale metabolic model of Zymomonas mobilis: 82 reactions and 10 genes.
The model assigns no subsystems; reactions are grouped by the KEGG pathway of their KEGG reaction, so a group may be only a fragment of its pathway.

1. glucose-sorbosone dehydrogenase (PQQ)
   external D-Glucose; Grape sugar; Dextrose; Glucose; D-Glucopyranose [extracellular] + Ubiquinone; Coenzyme Q; CoQ; Q [cytoplasm] => external D-Glucono-1,5-lactone; Gluconic lactone; Gluconic acid lactone; 1,5-Gluconolactone; delta-Gluconolactone; D-Gluconolactone; Gluconolactone [extracellular] + Ubiquinol; QH2; CoQH2 [cytoplasm]
   Genes: Q5NQ23 Closed in the default model.

2. gluconolactonase, EC 3.1.1.17
   external H2O;Water [extracellular] + external D-Glucono-1,5-lactone; Gluconic lactone; Gluconic acid lactone; 1,5-Gluconolactone; delta-Gluconolactone; D-Gluconolactone; Gluconolactone [extracellular] => H+;Hydron [cytoplasm] + external D-Gluconic acid; D-Gluconate; D-gluco-Hexonic acid [extracellular]
   Genes: Q01578

3. cyt bd ubiquinol oxidase (electrogenic, non H+-transporting), EC 1.10.3.14
   Oxygen; [cytoplasm] + 4 H+;Hydron [cytoplasm] + 2 Ubiquinol; QH2; CoQH2 [cytoplasm] => 2 H2O;Water [cytoplasm] + 4 external H+;Hydron [extracellular] + 2 Ubiquinone; Coenzyme Q; CoQ; Q [cytoplasm]
   Genes: Q5NM65 and H2VFN0

4. nitrogenase iron protein NifH AND nitrogenase molybdenum-iron protein alpha AND beta chain, EC 1.18.6.1
   16 H2O;Water [cytoplasm] + 16 ATP; Adenosine 5'-triphosphate [cytoplasm] + 8 H+;Hydron [cytoplasm] + 8 Reduced ferredoxin; Reduced ferredoxin [iron-sulfur] cluster [cytoplasm] + Nitrogen; [cytoplasm] => 16 ADP; Adenosine 5'-diphosphate [cytoplasm] + 16 Orthophosphate; Phosphate; Phosphoric acid; Orthophosphoric acid [cytoplasm] + 2 Ammonia; NH3 [cytoplasm] + 8 Oxidized ferredoxin; Oxidized ferredoxin [iron-sulfur] cluster [cytoplasm] + Externl Hydrogen; [extracellular]
   Genes: Q5NLG3 and Q5NLG2 and Q5NLG1

5. L-cysteine transport via ABC system
   H2O;Water [cytoplasm] + ATP; Adenosine 5'-triphosphate [cytoplasm] + external L-Cysteine; L-2-Amino-3-mercaptopropionic acid [extracellular] <=> ADP; Adenosine 5'-diphosphate [cytoplasm] + Orthophosphate; Phosphate; Phosphoric acid; Orthophosphoric acid [cytoplasm] + H+;Hydron [cytoplasm] + L-Cysteine; L-2-Amino-3-mercaptopropionic acid [cytoplasm]

6. L-cystine transport via ABC system
   H2O;Water [cytoplasm] + ATP; Adenosine 5'-triphosphate [cytoplasm] + external L-Cystine; L-Dicysteine; L-alpha-Diamino-beta-dithiolactic acid [extracellular] <=> ADP; Adenosine 5'-diphosphate [cytoplasm] + Orthophosphate; Phosphate; Phosphoric acid; Orthophosphoric acid [cytoplasm] + H+;Hydron [cytoplasm] + L-Cystine; L-Dicysteine; L-alpha-Diamino-beta-dithiolactic acid [cytoplasm]

7. Glycerol-3-phosphate : phosphate antiporter
   Orthophosphate; Phosphate; Phosphoric acid; Orthophosphoric acid [cytoplasm] + external sn-Glycerol 3-phosphate; Glycerophosphoric acid; D-Glycerol 1-phosphate [extracellular] => external Orthophosphate; Phosphate; Phosphoric acid; Orthophosphoric acid [extracellular] + sn-Glycerol 3-phosphate; Glycerophosphoric acid; D-Glycerol 1-phosphate [cytoplasm]

8. phosphate transport via ABC system (uptake, periplasm)
   H2O;Water [cytoplasm] + ATP; Adenosine 5'-triphosphate [cytoplasm] + external Orthophosphate; Phosphate; Phosphoric acid; Orthophosphoric acid [extracellular] => ADP; Adenosine 5'-diphosphate [cytoplasm] + 2 Orthophosphate; Phosphate; Phosphoric acid; Orthophosphoric acid [cytoplasm] + H+;Hydron [cytoplasm]

9. Nitrate reductase (Ubiquinol-8), EC 1.7.7.2
   2 H+;Hydron [cytoplasm] + Nitrate;Nitric acid [cytoplasm] + Ubiquinol; QH2; CoQH2 [cytoplasm] => H2O;Water [cytoplasm] + 2 external H+;Hydron [extracellular] + Nitrite [cytoplasm] + Ubiquinone; Coenzyme Q; CoQ; Q [cytoplasm]

10. sulfate transport via ABC system
   H2O;Water [cytoplasm] + ATP; Adenosine 5'-triphosphate [cytoplasm] + external Sulfate; Sulfuric acid [extracellular] => ADP; Adenosine 5'-diphosphate [cytoplasm] + Orthophosphate; Phosphate; Phosphoric acid; Orthophosphoric acid [cytoplasm] + Sulfate; Sulfuric acid [cytoplasm] + H+;Hydron [cytoplasm]

11. potassium transport in via proton symport (periplasm)
   external H+;Hydron [extracellular] + external Potassium cation; K+; Potassium(1+); Potassium ion [extracellular] <=> H+;Hydron [cytoplasm] + Potassium cation; K+; Potassium(1+); Potassium ion [cytoplasm]

12. acetate reversible transport via proton symport
   external Acetate; Acetic acid; Ethanoic acid [extracellular] + external H+;Hydron [extracellular] <=> Acetate; Acetic acid; Ethanoic acid [cytoplasm] + H+;Hydron [cytoplasm]

13. glycerol transport via proton symport
   external H+;Hydron [extracellular] + external Glycerol; Glycerin; 1,2,3-Trihydroxypropane; 1,2,3-Propanetriol [extracellular] <=> H+;Hydron [cytoplasm] + Glycerol; Glycerin; 1,2,3-Trihydroxypropane; 1,2,3-Propanetriol [cytoplasm]
   Genes: Q5NQD5

14. L-alanine transport via proton symport
   external L-Alanine;L-2-Aminopropionic acid;L-alpha-Alanine [extracellular] + external H+;Hydron [extracellular] <=> L-Alanine; L-2-Aminopropionic acid; L-alpha-Alanine [cytoplasm] + H+;Hydron [cytoplasm]

15. L-arginine transport out via proton antiport (cytoplasm to periplasm)
   external L-Arginine; (S)-2-Amino-5-guanidinovaleric acid; L-Arg [extracellular] + H+;Hydron [cytoplasm] => L-Arginine; (S)-2-Amino-5-guanidinovaleric acid; L-Arg [cytoplasm] + external H+;Hydron [extracellular]

16. Ubiquinol-cytochrome-c reductase iron-sulfur subunit, EC 1.10.2.2
   2 Ferricytochrome c; Cytochrome c3+ [cytoplasm] + Ubiquinol; QH2; CoQH2 [cytoplasm] <=> 2 external H+;Hydron [extracellular] + 2 Ferrocytochrome c; Cytochrome c2+; Reduced cytochrome c [cytoplasm] + Ubiquinone; Coenzyme Q; CoQ; Q [cytoplasm]
   Genes: Q5NNY0

17. L-asparagine reversible transport via proton symport
   external H+;Hydron [extracellular] + external L-Asparagine; 2-Aminosuccinamic acid [extracellular] <=> H+;Hydron [cytoplasm] + L-Asparagine; 2-Aminosuccinamic acid [cytoplasm]

18. L-aspartate transport in via proton symport (periplasm)
   external L-Aspartate; L-Aspartic acid; 2-Aminosuccinic acid; L-Asp [extracellular] + H+;Hydron [cytoplasm] => L-Aspartate; L-Aspartic acid; 2-Aminosuccinic acid; L-Asp [cytoplasm] + external H+;Hydron [extracellular]

19. L-glutamate transport via proton symport, reversible (periplasm)
   external L-Glutamate; L-Glutamic acid; L-Glutaminic acid; Glutamate [extracellular] + external H+;Hydron [extracellular] <=> L-Glutamate; L-Glutamic acid; L-Glutaminic acid; Glutamate [cytoplasm] + H+;Hydron [cytoplasm]

20. L-histidine reversible transport via proton symport
   external H+;Hydron [extracellular] + external L-Histidine; (S)-alpha-Amino-1H-imidazole-4-propionic acid [extracellular] <=> H+;Hydron [cytoplasm] + L-Histidine; (S)-alpha-Amino-1H-imidazole-4-propionic acid [cytoplasm]

21. L-isoleucine reversible transport via proton symport
   external H+;Hydron [extracellular] + external L-Isoleucine; 2-Amino-3-methylvaleric acid [extracellular] <=> H+;Hydron [cytoplasm] + L-Isoleucine; 2-Amino-3-methylvaleric acid [cytoplasm]

22. L-leucine reversible transport via proton symport
   external H+;Hydron [extracellular] + external L-Leucine; 2-Amino-4-methylvaleric acid; (2S)-alpha-2-Amino-4-methylvaleric acid; (2S)-alpha-Leucine [extracellular] <=> H+;Hydron [cytoplasm] + L-Leucine; 2-Amino-4-methylvaleric acid; (2S)-alpha-2-Amino-4-methylvaleric acid; (2S)-alpha-Leucine [cytoplasm]

23. L-lysine transport out via proton antiport (cytoplasm to periplasm)
   external L-Lysine; Lysine acid; 2,6-Diaminohexanoic acid [extracellular] + H+;Hydron [cytoplasm] => L-Lysine; Lysine acid; 2,6-Diaminohexanoic acid [cytoplasm] + external H+;Hydron [extracellular]

24. glycine transport in via proton symport
   external Glycine; Aminoacetic acid; Gly [extracellular] + external H+;Hydron [extracellular] => Glycine; Aminoacetic acid; Gly [cytoplasm] + H+;Hydron [cytoplasm]

25. L-phenylalanine reversible transport via proton symport
   external L-Phenylalanine; (S)-alpha-Amino-beta-phenylpropionic acid [extracellular] + external H+;Hydron [extracellular] <=> L-Phenylalanine; (S)-alpha-Amino-beta-phenylpropionic acid [cytoplasm] + H+;Hydron [cytoplasm]

26. L-proline reversible transport via proton symport
   external H+;Hydron [extracellular] + external L-Proline; 2-Pyrrolidinecarboxylic acid [extracellular] <=> H+;Hydron [cytoplasm] + L-Proline; 2-Pyrrolidinecarboxylic acid [cytoplasm]

27. L-serine reversible transport via proton symport
   external L-Serine; L-2-Amino-3-hydroxypropionic acid; L-3-Hydroxy-alanine; Serine [extracellular] + external H+;Hydron [extracellular] <=> L-Serine; L-2-Amino-3-hydroxypropionic acid; L-3-Hydroxy-alanine; Serine [cytoplasm] + H+;Hydron [cytoplasm]

28. L-threonine reversible transport via proton symport
   external H+;Hydron [extracellular] + external L-Threonine; 2-Amino-3-hydroxybutyric acid [extracellular] <=> H+;Hydron [cytoplasm] + L-Threonine; 2-Amino-3-hydroxybutyric acid [cytoplasm]

29. L-tryptophan reversible transport via proton symport
   external L-Tryptophan; Tryptophan; (S)-alpha-Amino-beta-(3-indolyl)-propionic acid [extracellular] + external H+;Hydron [extracellular] <=> L-Tryptophan; Tryptophan; (S)-alpha-Amino-beta-(3-indolyl)-propionic acid [cytoplasm] + H+;Hydron [cytoplasm]

30. L-tyrosine reversible transport via proton symport (periplasm)
   external H+;Hydron [extracellular] + external L-Tyrosine; (S)-3-(p-Hydroxyphenyl)alanine; (S)-2-Amino-3-(p-hydroxyphenyl)propionic acid; Tyrosine [extracellular] <=> H+;Hydron [cytoplasm] + L-Tyrosine; (S)-3-(p-Hydroxyphenyl)alanine; (S)-2-Amino-3-(p-hydroxyphenyl)propionic acid; Tyrosine [cytoplasm]

31. L-valine reversible transport via proton symport
   external H+;Hydron [extracellular] + external L-Valine; 2-Amino-3-methylbutyric acid [extracellular] <=> H+;Hydron [cytoplasm] + L-Valine; 2-Amino-3-methylbutyric acid [cytoplasm]

32. proton transport via diffusion (extracellular to periplasm)
   external H+;Hydron [extracellular] <=> H+;Hydron [cytoplasm]

33. magnesium (Mg+2) transport in/out via proton antiport
   2 H+;Hydron [cytoplasm] + external Magnesium cation;Mg2+;Magnesium(2+);Magnesium ion [extracellular] <=> 2 external H+;Hydron [extracellular] + Magnesium cation;Mg2+;Magnesium(2+);Magnesium ion [cytoplasm]

34. L-lysine transport in via proton symport
   external L-Lysine; Lysine acid; 2,6-Diaminohexanoic acid [extracellular] + external H+;Hydron [extracellular] => L-Lysine; Lysine acid; 2,6-Diaminohexanoic acid [cytoplasm] + H+;Hydron [cytoplasm]

35. adenine transport via proton symport (reversible)
   external H+;Hydron [extracellular] + external Adenine; 6-Aminopurine [extracellular] <=> H+;Hydron [cytoplasm] + Adenine; 6-Aminopurine [cytoplasm]

36. riboflavin transport in/out via proton symport
   external H+;Hydron [extracellular] + external Riboflavin; Lactoflavin; 7,8-Dimethyl-10-ribitylisoalloxazine; Vitamin B2 [extracellular] <=> H+;Hydron [cytoplasm] + Riboflavin; Lactoflavin; 7,8-Dimethyl-10-ribitylisoalloxazine; Vitamin B2 [cytoplasm]

37. pyruvate reversible transport via proton symport
   external Pyruvate; Pyruvic acid; 2-Oxopropanoate; 2-Oxopropanoic acid; Pyroracemic acid [extracellular] + external H+;Hydron [extracellular] <=> Pyruvate; Pyruvic acid; 2-Oxopropanoate; 2-Oxopropanoic acid; Pyroracemic acid [cytoplasm] + H+;Hydron [cytoplasm]

38. D-gluconate transport via proton symport, reversible (periplasm)
   external H+;Hydron [extracellular] + external D-Gluconic acid; D-Gluconate; D-gluco-Hexonic acid [extracellular] <=> H+;Hydron [cytoplasm] + D-Gluconic acid; D-Gluconate; D-gluco-Hexonic acid [cytoplasm]

39. chorismate transport in/out via proton symport
   external H+;Hydron [extracellular] + external Chorismate; Chorismic acid; (3R,4R)-3-[(1-Carboxyethenyl)oxy]-4-hydroxycyclohexa-1,5-diene-1-carboxylate [extracellular] <=> H+;Hydron [cytoplasm] + Chorismate; Chorismic acid; (3R,4R)-3-[(1-Carboxyethenyl)oxy]-4-hydroxycyclohexa-1,5-diene-1-carboxylate [cytoplasm]

40. Lactose transport via proton symport
   external H+;Hydron [extracellular] + external Lactose; 1-beta-D-Galactopyranosyl-4-D-glucopyranose; beta-D-Gal-(1->4)-D-Glc; Milk sugar [extracellular] <=> H+;Hydron [cytoplasm] + Lactose; 1-beta-D-Galactopyranosyl-4-D-glucopyranose; beta-D-Gal-(1->4)-D-Glc; Milk sugar [cytoplasm]

41. adenosine transport in via proton symport
   external H+;Hydron [extracellular] + external Adenosine [extracellular] => H+;Hydron [cytoplasm] + Adenosine [cytoplasm]

42. guanine transport in via proton symport
   external H+;Hydron [extracellular] + external Guanine; 2-Amino-6-hydroxypurine [extracellular] => H+;Hydron [cytoplasm] + Guanine; 2-Amino-6-hydroxypurine [cytoplasm]

43. thymidine transport in via proton symport
   external H+;Hydron [extracellular] + external Thymidine; Deoxythymidine [extracellular] => H+;Hydron [cytoplasm] + Thymidine; Deoxythymidine [cytoplasm]

44. uridine transport in via proton symport
   external H+;Hydron [extracellular] + external Uridine [extracellular] => H+;Hydron [cytoplasm] + Uridine [cytoplasm]

45. cytidine transport in via proton symport
   external H+;Hydron [extracellular] + external Cytidine [extracellular] => H+;Hydron [cytoplasm] + Cytidine [cytoplasm]

46. deoxyadenosine transport in via proton symport
   external H+;Hydron [extracellular] + external Deoxyadenosine; 2'-Deoxyadenosine [extracellular] => H+;Hydron [cytoplasm] + Deoxyadenosine; 2'-Deoxyadenosine [cytoplasm]

47. deoxycytidine transport in via proton symport
   external H+;Hydron [extracellular] + external Deoxycytidine; 2'-Deoxycytidine [extracellular] => H+;Hydron [cytoplasm] + Deoxycytidine; 2'-Deoxycytidine [cytoplasm]

48. inosine transport in via proton symport
   external H+;Hydron [extracellular] + external Inosine [extracellular] => H+;Hydron [cytoplasm] + Inosine [cytoplasm]

49. D-galactose transport in via proton symport
   external H+;Hydron [extracellular] + external D-Galactose; D-Galactopyranose [extracellular] => H+;Hydron [cytoplasm] + D-Galactose; D-Galactopyranose [cytoplasm]

50. L-glutamine transport via ABC system
   H2O;Water [cytoplasm] + ATP; Adenosine 5'-triphosphate [cytoplasm] + external L-Glutamine; L-2-Aminoglutaramic acid [extracellular] => ADP; Adenosine 5'-diphosphate [cytoplasm] + Orthophosphate; Phosphate; Phosphoric acid; Orthophosphoric acid [cytoplasm] + L-Glutamine; L-2-Aminoglutaramic acid [cytoplasm] + H+;Hydron [cytoplasm]

51. L-methionine transport via ABC system
   H2O;Water [cytoplasm] + ATP; Adenosine 5'-triphosphate [cytoplasm] + external L-Methionine; Methionine; L-2-Amino-4methylthiobutyric acid [extracellular] => ADP; Adenosine 5'-diphosphate [cytoplasm] + Orthophosphate; Phosphate; Phosphoric acid; Orthophosphoric acid [cytoplasm] + L-Methionine; Methionine; L-2-Amino-4methylthiobutyric acid [cytoplasm] + H+;Hydron [cytoplasm]

52. L-arginine transport via ABC system
   H2O;Water [cytoplasm] + ATP; Adenosine 5'-triphosphate [cytoplasm] + external L-Arginine; (S)-2-Amino-5-guanidinovaleric acid; L-Arg [extracellular] => ADP; Adenosine 5'-diphosphate [cytoplasm] + Orthophosphate; Phosphate; Phosphoric acid; Orthophosphoric acid [cytoplasm] + L-Arginine; (S)-2-Amino-5-guanidinovaleric acid; L-Arg [cytoplasm] + H+;Hydron [cytoplasm]

53. H2O transport via diffusion (extracellular to periplasm)
   external H2O;Water [extracellular] <=> H2O;Water [cytoplasm]

54. Glycerol 3-phosphate transport via ABC system
   H2O;Water [cytoplasm] + ATP; Adenosine 5'-triphosphate [cytoplasm] + external sn-Glycerol 3-phosphate; Glycerophosphoric acid; D-Glycerol 1-phosphate [extracellular] => ADP; Adenosine 5'-diphosphate [cytoplasm] + Orthophosphate; Phosphate; Phosphoric acid; Orthophosphoric acid [cytoplasm] + H+;Hydron [cytoplasm] + sn-Glycerol 3-phosphate; Glycerophosphoric acid; D-Glycerol 1-phosphate [cytoplasm]

55. R174
   external H2O;Water [extracellular] <=> H2O;Water [cytoplasm]

56. D-galactose transport via ABC system
   H2O;Water [cytoplasm] + ATP; Adenosine 5'-triphosphate [cytoplasm] + external D-Galactose; D-Galactopyranose [extracellular] => ADP; Adenosine 5'-diphosphate [cytoplasm] + Orthophosphate; Phosphate; Phosphoric acid; Orthophosphoric acid [cytoplasm] + H+;Hydron [cytoplasm] + D-Galactose; D-Galactopyranose [cytoplasm]

57. iron (II) transport via ABC system
   H2O;Water [cytoplasm] + ATP; Adenosine 5'-triphosphate [cytoplasm] + external Fe2+; Fe(II); Ferrous ion; Iron(2+) [extracellular] => ADP; Adenosine 5'-diphosphate [cytoplasm] + Orthophosphate; Phosphate; Phosphoric acid; Orthophosphoric acid [cytoplasm] + H+;Hydron [cytoplasm] + Fe2+; Fe(II); Ferrous ion; Iron(2+) [cytoplasm]

58. ammonia reversible transport (periplasm)
   external Ammonia; NH3 [extracellular] <=> Ammonia; NH3 [cytoplasm]

59. hydrogen transport via diffusion (extracellular to periplasm)
   Externl Hydrogen; [extracellular] <=> Hydrogen; [cytoplasm]

60. R14
   D-Alanine; D-2-Aminopropionic acid; D-Ala [cytoplasm] + Peptidoglycan precursor [cytoplasm] => external D-Alanine; D-2-Aminopropionic acid; D-Ala [extracellular] + Peptidoglycan(biomass component); Peptideglycan; Murein; Mucopeptide [cytoplasm]

61. R38
   16.45 ATP; Adenosine 5'-triphosphate [cytoplasm] + 0.605 Protein [cytoplasm] + 0.027 DNA(biomass component); DNAn; DNAn+1; (Deoxyribonucleotide)n; (Deoxyribonucleotide)m; (Deoxyribonucleotide)n+m; Deoxyribonucleic acid [cytoplasm] + 0.195 RNA; RNAn; RNAn+1; RNA(linear); (Ribonucleotide)n; (Ribonucleotide)m; (Ribonucleotide)n+m; Ribonucleic acid [cytoplasm] + 0.025 Glycogen [cytoplasm] + 0.004 Triacylglycerol; Triglyceride [cytoplasm] + 0.053 Phospholipid (biomass component) [cytoplasm] + 0.025 Peptidoglycan(biomass component); Peptideglycan; Murein; Mucopeptide [cytoplasm] + 0.028 Hopanoid [cytoplasm] + 0.038 SMALL_MOLECULES [cytoplasm] => Biomass [extracellular] + 16.45 ADP; Adenosine 5'-diphosphate [cytoplasm] + 16.45 Orthophosphate; Phosphate; Phosphoric acid; Orthophosphoric acid [cytoplasm]

62. R38-2
   16.45 ATP; Adenosine 5'-triphosphate [cytoplasm] + 0.605 Protein [cytoplasm] + 0.027 DNA(biomass component); DNAn; DNAn+1; (Deoxyribonucleotide)n; (Deoxyribonucleotide)m; (Deoxyribonucleotide)n+m; Deoxyribonucleic acid [cytoplasm] + 0.195 RNA; RNAn; RNAn+1; RNA(linear); (Ribonucleotide)n; (Ribonucleotide)m; (Ribonucleotide)n+m; Ribonucleic acid [cytoplasm] + 0.025 Glycogen [cytoplasm] + 0.004 Triacylglycerol; Triglyceride [cytoplasm] + Cellulose, (1,4-beta-D-Glucosyl)n+1; [cytoplasm] + 0.053 Phospholipid (biomass component) [cytoplasm] + 0.025 Peptidoglycan(biomass component); Peptideglycan; Murein; Mucopeptide [cytoplasm] + 0.028 Hopanoid [cytoplasm] + 0.038 SMALL_MOLECULES [cytoplasm] => Biomass [extracellular] + 16.45 ADP; Adenosine 5'-diphosphate [cytoplasm] + 16.45 Orthophosphate; Phosphate; Phosphoric acid; Orthophosphoric acid [cytoplasm] Closed in the default model.

63. succinate transport via diffusion (extracellular to periplasm)
   external Succinate; Succinic acid; Butanedionic acid; Ethylenesuccinic acid [extracellular] <=> Succinate; Succinic acid; Butanedionic acid; Ethylenesuccinic acid [cytoplasm]

64. Fumarate transport via diffusion (extracellular to periplasm)
   external Fumarate; Fumaric acid; trans-Butenedioic acid [extracellular] <=> Fumarate; Fumaric acid; trans-Butenedioic acid [cytoplasm]

65. D-Malate transport via diffusion (extracellular to periplasm)
   external (S)-Malate; L-Malate; L-Apple acid; L-Malic acid; L-2-Hydroxybutanedioic acid; Malate; Malic acid [extracellular] <=> (S)-Malate; L-Malate; L-Apple acid; L-Malic acid; L-2-Hydroxybutanedioic acid; Malate; Malic acid [cytoplasm]

66. sodium transport via diffusion (extracellular to periplasm)
   external Sodium cation; Na+; Sodium(1+); Sodium ion [extracellular] <=> Sodium cation; Na+; Sodium(1+); Sodium ion [cytoplasm]

67. CO2 transport via diffusion (extracellular to periplasm)
   external CO2; Carbon dioxide [extracellular] <=> CO2; Carbon dioxide [cytoplasm]

68. D-sorbitol transport via diffusion (extracellular to periplasm)
   D-Sorbitol; D-Glucitol; L-Gulitol; Sorbitol [cytoplasm] <=> external D-Sorbitol; D-Glucitol; L-Gulitol; Sorbitol [extracellular]

69. D-lactate transport via diffusion (extracellular to periplasm)
   (R)-Lactate; D-Lactate; D-Lactic acid; D-2-Hydroxypropanoic acid; D-2-Hydroxypropionic acid [cytoplasm] <=> external (R)-Lactate; D-Lactate; D-Lactic acid; D-2-Hydroxypropanoic acid; D-2-Hydroxypropionic acid [extracellular]

70. formate transport via diffusion (extracellular to periplasm)
   Formate; Methanoic acid; Formic acid [cytoplasm] <=> external Formate; Methanoic acid; Formic acid [extracellular]

71. glucose transport via diffusion (extracellular to periplasm)
   external D-Glucose; Grape sugar; Dextrose; Glucose; D-Glucopyranose [extracellular] <=> D-Glucose; Grape sugar; Dextrose; Glucose; D-Glucopyranose [cytoplasm]
   Genes: P21906

72. acetoin transport via diffusion
   Acetoin; 2-Acetoin; 3-Hydroxybutan-2-one; 3-Hydroxy-2-butanone; Dimethylketol [cytoplasm] <=> external Acetoin; 2-Acetoin; 3-Hydroxybutan-2-one; 3-Hydroxy-2-butanone; Dimethylketol [extracellular]

73. Nicotinic acid transport via diffusion
   external Nicotinate; Nicotinic acid; Niacin; 3-Pyridinecarboxylic acid [extracellular] <=> Nicotinate; Nicotinic acid; Niacin; 3-Pyridinecarboxylic acid [cytoplasm]

74. ethanol reversible transport via diffusion (periplasm)
   Ethanol; Ethyl alcohol; Methylcarbinol [cytoplasm] => external Ethanol; Ethyl alcohol; Methylcarbinol [extracellular]

75. oxygen transport via diffusion (extracellular to periplasm)
   external Oxygen; [extracellular] <=> Oxygen; [cytoplasm]

76. sucrose transport transport via diffusion (extracellular to periplasm)
   external Sucrose; Cane sugar; Saccharose; 1-alpha-D-Glucopyranosyl-2-beta-D-fructofuranoside [extracellular] <=> Sucrose; Cane sugar; Saccharose; 1-alpha-D-Glucopyranosyl-2-beta-D-fructofuranoside [cytoplasm]

77. acetaldehyde transport via diffusion (extracellular to periplasm)
   external Acetaldehyde; Ethanal [extracellular] <=> Acetaldehyde; Ethanal [cytoplasm]

78. dihydroxyacetone transport via diffusion
   external Glycerone; external Dihydroxyacetone; 1,3-Dihydroxyacetone; 1,3-Dihydroxy-2-propanone; 1,3-Dihydroxypropan-2-one [extracellular] <=> Glycerone; Dihydroxyacetone; 1,3-Dihydroxyacetone; 1,3-Dihydroxy-2-propanone; 1,3-Dihydroxypropan-2-one [cytoplasm]

79. Pantothenate transport via diffusion (extracellular to periplasm)
   external Pantothenate; Pantothenic acid; (R)-Pantothenate [extracellular] <=> Pantothenate; Pantothenic acid; (R)-Pantothenate [cytoplasm]

80. D-fructose transport via diffusion (extracellular to periplasm)
   external D-Fructose; Levulose; Fruit sugar; D-arabino-Hexulose [extracellular] <=> D-Fructose; Levulose; Fruit sugar; D-arabino-Hexulose [cytoplasm]

81. acetoin transport via diffusion
   external (S)-Acetoin; (S)-2-Acetoin [extracellular] <=> (S)-Acetoin; (S)-2-Acetoin [cytoplasm]

82. nitrate transport via diffusion
   Nitrate;Nitric acid [cytoplasm] <=> external Nitrate;Nitric acid [extracellular]

Genes: Q01578, Q5NQ23, Q5NNY0, Q5NM65, H2VFN0, Q5NLG3, Q5NLG2, Q5NLG1, P21906, Q5NQD5

Subsystem: Transport reactions